A model depicting androgen-AR-miR-29a regulation loop
An Androgen Receptor-MicroRNA-29a Regulatory Circuitry in Mouse Epididymis. Wubin Ma, et al. J Biol Chem. 2013 Oct 11;288(41):29369-29381. PMC3795238, F8

A model depicting androgen-AR-miR-29a regulation loop. The model depicts the role of the androgen, AR, and miR-29 regulatory circuit in mouse epididymis. AR directly suppresses miR-29a expression. Conversely, on one side, miR-29 miRNAs directly suppresses CDC42 and p85α, resulting in the stabilization of p53, and then p53 inhibits the transcription of AR; on the other side, miR-29a inhibits IGF1 expression, attenuating the promotion on AR expression by the IGF1 signaling pathway.

Candidate Homo sapiens genes, from OCR of the figure and alias matching: AR, IGF1, CDC42, MIR29A
